A lipid-related gene of Caenorhabditis elegans (LIPID MAPS Proteome Database).

EC Number: 1.14.11.18
Catalytic Activity: Phytanoyl-CoA + 2-oxoglutarate + O(2) = 2- hydroxyphytanoyl-CoA + succinate + CO(2).
Cofactor: Name=Fe cation; Xref=ChEBI:CHEBI:24875; Evidence={ECO:0000250};
Cofactor: Name=L-ascorbate; Xref=ChEBI:CHEBI:38290; Evidence={ECO:0000250};
Function: Converts phytanoyl-CoA to 2-hydroxyphytanoyl-CoA.
Pathway: Lipid metabolism; fatty acid metabolism.
Similarity: Belongs to the PhyH family. {ECO:0000305}.
KEGG pathways: Peroxisome
Reactome pathways: Alpha-oxidation of phytanate; Peroxisomal lipid metabolism
GO function: L-ascorbic acid binding (IEA); metal ion binding (IEA); phytanoyl-CoA dioxygenase activity (IEA)
GO process: fatty acid metabolic process (IEA)
Domains: Phytanoyl-CoA dioxygenase

Name of this entry: CELE_ZK550.6, Protein ZK550.6 (Caenorhabditis elegans).